Organism: Mesorhizobium japonicum (strain LMG 29417 / CECT 9101 / MAFF 303099) (Mesorhizobium loti (strain MAFF 303099))

Member: Lipoprotein signal peptidase, gene lspA (mlr3211), UniProt Q98GR1, EC 3.4.23.36
  Release of signal peptides from bacterial membrane prolipoproteins. Hydrolyzes -Xaa-Yaa-Zaa-|-(S,diacylglyceryl)Cys-, in which Xaa is hydrophobic (preferably Leu), and Yaa (Ala or Ser) and Zaa (Gly or Ala) have small, neutral side chains.
  Location: Cell inner membrane; Multi-pass membrane protein
  Function: This protein specifically catalyzes the removal of signal peptides from prolipoproteins.
  Evidence for the pathway: by sequence model

Pathway: lipoprotein biosynthesis (signal peptide cleavage) (protein modification) in Mesorhizobium japonicum (strain LMG 29417 / CECT 9101 / MAFF 303099) (Mesorhizobium loti (strain MAFF 303099)).
